A glycan

Properties
  Mass: 674.6
  Composition: (D/LGlcNAc)1 (Gal)1 (Neu5Ac)1

Name of this glycan: (D/LGlcNAc)1 (Gal)1 (Neu5Ac)1
KEGG glycan G07371

Cross-references
  CCSD
  GlyTouCan: G80098LK
  JCGGDB: JCGG-STR013160
